# Coixinden B
KEGG compound C17917

Properties
Formula: C13H14O4
Exact mass: 234.0892
Mol weight: 234.2479

Cross-references
PubChem: 96024140
ChEBI: 81380
NIKKAJI: J558.373J
